Curated chemical-gene interactions, Comparative Toxicogenomics Database
Organism: Heteropneustes fossilis

Interactions in context:
- the compound inhibits the reaction [beta-Naphthoflavone results in increased activity of CYP1A protein] (PMID 11437463)
- the compound inhibits the reaction [Carbofuran results in increased activity of CYP1A protein] (PMID 11437463)

Compound: Copper Sulfate (MeSH D019327)
